Metabolism and Physiological Effects of Trimethylamine N-oxide (TMAO) (SMP0123192, PW124541)

Organism: Homo sapiens
Category: Metabolite Pathway / Metabolic

Description:
Trimethylamine N-oxide(TMAO) is a uremic toxin compound that can be metabolized from dietary choline. There are 2 metabolic reactions that occur in order to get TMAO. First choline obtained from choline rich foods such as eggs or meat enter the gut and get metabolized to trimethylamine by gut microbes. Choline gets metabolized by the enzyme complex CutC/D into trimethylamine. This trimethylamine then enters a liver hepatocyte through portal circulation and gets metabolized by FMO3 to form TMAO. When this compound enters into systemic circulation it is shown to be a major uremic toxin when high levels of it are retained in the blood and not excreted in urine. TMAO is shown to cause coronary atherosclerosis, renal fibrosis through interaction with TGF-β1/Smad3 pathway, and increased mitochondrial reactive oxygen species which can cause oxidative stress.

Proteins:
Solute carrier family 22 member 1 (SLC22A1, O15245)

Genes in the diagram:
SLC44A1, cutC, cutD, FMO3

Compounds and other labels in the diagram:
Choline; FAD; Liver; Protein; Trimethylamine; Trimethylamine N-oxide

References:
PMID 28129384, PMID 23151509, PMID 23010477, PMID 23518648, PMID 11388889, PMID 14697261, PMID 15499200, PMID 8654418, PMID 9417913, PMID 17531949